ADP-L-glycero-beta-D-manno-heptose biosynthesis in Rhodospirillum rubrum (strain ATCC 11170 / ATH 1.1.1 / DSM 467 / LMG 4362 / NCIMB 8255 / S1)

Class: Nucleotide-sugar biosynthesis

Sub-pathway: ADP-L-glycero-beta-D-manno-heptose from D-glycero-beta-D-manno-heptose 7-phosphate
Step 1 of 4: Bifunctional protein HldE, gene hldE (Rru_A0123), UniProt Q2RY67, EC 2.7.1.167, 2.7.7.70
  D-glycero-beta-D-manno-heptose 7-phosphate + ATP = D-glycero-beta-D-manno-heptose 1,7-bisphosphate + ADP + H(+) [RHEA:27473]
  D-glycero-beta-D-manno-heptose 1-phosphate + ATP + H(+) = ADP-D-glycero-beta-D-manno-heptose + diphosphate [RHEA:27465]
  Function: Catalyzes the phosphorylation of D-glycero-D-manno-heptose 7-phosphate at the C-1 position to selectively form D-glycero-beta-D-manno-heptose-1,7-bisphosphate.
  Function: Catalyzes the ADP transfer from ATP to D-glycero-beta-D-manno-heptose 1-phosphate, yielding ADP-D-glycero-beta-D-manno-heptose.
  Evidence for the pathway: by sequence model
Step 3 of 4: Bifunctional protein HldE, gene hldE (Rru_A0123), UniProt Q2RY67, EC 2.7.1.167, 2.7.7.70
  D-glycero-beta-D-manno-heptose 7-phosphate + ATP = D-glycero-beta-D-manno-heptose 1,7-bisphosphate + ADP + H(+) [RHEA:27473]
  D-glycero-beta-D-manno-heptose 1-phosphate + ATP + H(+) = ADP-D-glycero-beta-D-manno-heptose + diphosphate [RHEA:27465]
  Function: Catalyzes the phosphorylation of D-glycero-D-manno-heptose 7-phosphate at the C-1 position to selectively form D-glycero-beta-D-manno-heptose-1,7-bisphosphate.
  Function: Catalyzes the ADP transfer from ATP to D-glycero-beta-D-manno-heptose 1-phosphate, yielding ADP-D-glycero-beta-D-manno-heptose.
  Evidence for the pathway: by sequence model
